Prkag3, protein kinase, AMP-activated, gamma 3 non-catatlytic subunit (Mus musculus)
============================================================

Lipid-related gene in the LIPID MAPS Proteome Database (LMP003044). Gene ID 241113. UniProt Q8BGM7.

Synonyms: AMPKg3L; AMPKg3S; Amkg3; Ampkg3
Alternate names: 5'-AMP-activated protein kinase subunit gamma-3;,AMPK gamma3; AMPK subunit gamma-3; AMP-activated protein kinase gamma subunit
Map Location: 1 C3 1
Function: AMP/ATP-binding subunit of AMP-activated protein kinase (AMPK), an energy sensor protein kinase that plays a key role in regulating cellular energy metabolism. In response to reduction of intracellular ATP levels, AMPK activates energy-producing pathways and inhibits energy-consuming processes: inhibits protein, carbohydrate and lipid biosynthesis, as well as cell growth and proliferation. AMPK acts via direct phosphorylation of metabolic enzymes, and by longer-term effects via phosphorylation of transcription regulators. Also acts as a regulator of cellular polarity by remodeling the actin cytoskeleton; probably by indirectly activating myosin. Gamma non-catalytic subunit mediates binding to AMP, ADP and ATP, leading to activate or inhibit AMPK: AMP-binding results in allosteric activation of alpha catalytic subunit (PRKAA1 or PRKAA2) both by inducing phosphorylation and preventing dephosphorylation of catalytic subunits. ADP also stimulates phosphorylation, without stimulating already phosphorylated catalytic subunit. ATP promotes dephosphorylation of catalytic subunit, rendering the AMPK enzyme inactive (By similarity). {ECO:0000250}.
Ptm: Phosphorylated by ULK1; leading to negatively regulate AMPK activity and suggesting the existence of a regulatory feedback loop between ULK1 and AMPK. {ECO:0000269 PubMed:21460634}.
Similarity: Belongs to the 5'-AMP-activated protein kinase gamma subunit family. {ECO:0000305}.
Similarity: Contains 4 CBS domains. {ECO:0000255 PROSITE- ProRule:PRU00703}.
Subunit: AMPK is a heterotrimer of an alpha catalytic subunit (PRKAA1 or PRKAA2), a beta (PRKAB1 or PRKAB2) and a gamma non- catalytic subunits (PRKAG1, PRKAG2 or PRKAG3). Interacts with FNIP1 and FNIP2 (By similarity). {ECO:0000250}.
KEGG pathways: AMPK signaling pathway; FoxO signaling pathway; Non-alcoholic fatty liver disease (NAFLD); Oxytocin signaling pathway
GO function: ATP binding (IEA)
GO process: fatty acid biosynthetic process (IEA); glucose transport (IMP); glycogen biosynthetic process (IMP)
GO component: cytosol (TAS)
Domains: CBS domain